LPS lipid A biosynthesis in Buchnera aphidicola subsp. Baizongia pistaciae (strain Bp)

Class: Bacterial outer membrane biogenesis

Member: Bifunctional protein GlmU, gene glmU (bbp_029), UniProt Q89B26, EC 2.7.7.23, 2.3.1.157
  alpha-D-glucosamine 1-phosphate + acetyl-CoA = N-acetyl-alpha-D-glucosamine 1-phosphate + CoA + H(+) [RHEA:13725]
  N-acetyl-alpha-D-glucosamine 1-phosphate + UTP + H(+) = UDP-N-acetyl-alpha-D-glucosamine + diphosphate [RHEA:13509]
  Cofactors: Mg(2+)
  Location: Cytoplasm
  Evidence for the pathway: by sequence model
